HERC5 (hect domain and RLD 5)
Signalling relations curated in SPIKE. Organism: Homo sapiens.

- Interacts with: UBE2E3 (Y2H) [PMID 19549727]; UBE2L6 (Y2H) [PMID 19549727]; UBE2E1 (Y2H) [PMID 19549727]